# probable transcriptional regulator (PA0547)

Organism: Pseudomonas aeruginosa PAO1
Location: Cytoplasmic
General function: metabolic process, regulation of transcription, DNA-templated
Specific function: methyltransferase activity, sequence-specific DNA binding transcription factor activity